CASP12 (caspase 12 (gene/pseudogene))
Signalling relations curated in SPIKE. Organism: Homo sapiens.

Member of: caspases, inflammatory (family)
Upstream: BAX activates (+) CASP12 by transcription regulation [Cory S 2002, PMID 12209154]
Downstream: CASP12 activates (+) CASP9 [Jin 2005, PMID 15725726]
Downstream: CASP12 activates (+) CASP7 [Cory S 2002, PMID 12209154]